Reaction: Undecaprenyl-diphospho-N-acetylmuramoyl-(N-acetylglucosamine)-L-alanyl-D-glutamyl-meso-2,6-diaminopimeloyl-D-alanyl-D-alanine + [GlcNAc-(1->4)-Mur2Ac(oyl-L-Ala-g-D-Glu-A2pm-D-Ala-D-Ala)]n-diphosphoundecaprenol <-> Undecaprenyl diphosphate + [GlcNAc-(1->4)-Mur2Ac(oyl-L-Ala-g-D-Glu-A2pm-D-Ala-D-Ala)]n-diphosphoundecaprenol (SABIO-RK)